Therapeutics of endochondral ossification and FOP targeting NFKB signalling
Role of the NF-kB signalling pathway in heterotopic ossification: biological and therapeutic significance. Fangzhou Liu, et al. Cell Commun Signal. 2024;22(NA). PMC10910758, F7

Schematic illustration of therapeutics of endochondral ossification and FOP targeting NF-κB signalling. A Endochondral ossification: therapeutics based on inflammatory responses. Metformin could both activate the SIRT1 and AMPK pathways to inhibit NF-κB-P65 activity to block inflammatory cytokine secretion, therefore repressing their capacity for infiltration and activation and other activities. Quercetin and ECF can activate AMPK to inhibit the transcriptional actions of NF-κB-dependent inflammatory genes. B FOP: therapy based on inflammatory responses and MSC/TSC differentiation. During inflammation, the ACVR1 R206H mutation exuberantly stimulates smad1/5/9 phosphorylation. Furthermore, smad4 is recruited to form a complex with smad1/5/9, which can interact with NF-κB signalling. FOP patients were found to show hyperreactivity of TLR4, which may also spark TAK1 and further NF-κB translocation to evoke synergistic roles with smad signalling. Interestingly, ACVR1-mediated signalling is also able to induce TAK1 activation. As a RARγ agonist, palovarotene interferes with smad complex formation to block inflammatory responses and MSC differentiation. Furthermore, in MSCs/TSC (tendon stem cell), it seems that palovarotene may also block the downstream transcriptional target of both NF-κB and smad, including OCN, Sox9, Runx2 and Id1, induced by macrophage-secreted molecules, including TGF-β and IL-1β, to further alleviate FOP (Created with BioRender.com)

Automatic matches of the figure's words to Homo sapiens gene names (unchecked): SIRT1, RELA, SMAD9, SMAD1, SMAD5, HMGB1, ACVR1, TLR4, MSC, SOX9, ID1, RUNX2
